Reaction: (2R)-2-hydroxy-3-oxosuccinic acid (MNXM1369022) = CO2 (MNXM13) + (2R)-tartronate semialdehyde (MNXM1559988) + H(+) (MNXM1)
Mass and charge balanced.
Compounds:
- (2R)-2-hydroxy-3-oxosuccinic acid (MNXM1369022; chebi:49012), C4H4O6, charge 0, SMILES O=C(O)C(=O)[C@@H](O)C(=O)O
- CO2 (MNXM13; chebi:16526), CO2, charge 0, SMILES O=C=O
- (2R)-tartronate semialdehyde (MNXM1559988; metacycM:CPD-26279), C3H3O4, charge -1, SMILES O=C[C@@H](O)C(=O)[O-]
- H(+) (MNXM1; mnx:PROTON), H, charge 1, SMILES [H+]

The same reaction in each source database:
- MetaCyc: (3R)-oxaloglycolate + H+ => (2R)-tartronate semialdehyde + CO2

Names: dihydroxyfumarate decarboxylase
EC numbers: 4.1.1.54 (dihydroxyfumarate decarboxylase)
Source identifiers: MetaCyc RXN-23716
MetaNetX MNXR200226
